# LexA regulon

Organism: Kocuria rhizophila DC2201
Source: RegPrecise 3
Regulator type: Transcription factor
Regulation mode: repressor
Size: 4 genes in 3 operons
Method: comparative genomics reconstruction; positions are relative to the first gene's start codon

Regulated operons:
- recA-recX. Site: TCGAAGGTATATTCGA at -180 (score 5.3). Genes: recA (KRH_15840): Recombinase A; recX (KRH_15830): Regulatory protein RecX.
- dnaE. Site: TCGAACACAGTTTCGA at -24 (score 5.2). Genes: dnaE (KRH_11560): DNA polymerase III alpha subunit (EC 2.7.7.7).
- lexA. Sites: TAGAACACATCTTCGA at -222 (score 5.4); TCGAACACATATTTGA at -155 (score 5.4). Genes: lexA (KRH_15760): SOS-response repressor and protease LexA (EC 3.4.21.88).

Biological process: SOS response
Effector: DNA damage
Regulator family: LexA
Regulator locus tag: KRH_15760
Regulog: LexA - Micrococcineae
